Organism: Mus musculus
Source: miRTarBase
Content: experimentally tested microRNA to target interactions; genes are those of the organism named

Repressed targets with strong evidence (9):
- Ezh2 (enhancer of zeste 2 polycomb repressive complex 2 subunit): Immunofluorescence, Luciferase reporter assay, qRT-PCR, Western blot; PMID 27936205
- Hipk3 (homeodomain interacting protein kinase 3): Luciferase reporter assay, Reporter assay (site UAGACUUGGGUGCAAUU); PMID 17575136
- Map2k4 (mitogen-activated protein kinase kinase 4): Luciferase reporter assay; PMID 23355465
- Mylip (myosin regulatory light chain interacting protein): Luciferase reporter assay, Western blot (site CUGACCUCAUCGGGUGCAAUA); PMID 17575136
- Pten (phosphatase and tensin homolog): Luciferase reporter assay, Western blotting, qRT-PCR; PMID 32297644, 31781649
- Shox2 (SHOX homeobox 2): Luciferase reporter assay, immunofluorescence; PMID 24927531
- Tbx3 (T-box 3): ChIP-seq, Immunofluorescence, In situ hybridization, Luciferase reporter assay, qRT-PCR (site CUUUUAACUGUAUAUGCAAUA, CUUUUAACUGUAUAGAAUUCA); Luciferase reporter assay, immunofluorescence; PMID 24068957, 24927531
- Trp63 (transformation related protein 63): Luciferase reporter assay, qRT-PCR, Western blot (site GUUGCCAGGACAUGCAAUAA); PMID 19608627
- Zfpm2 (zinc finger protein, multitype 2): Luciferase reporter assay, qRT-PCR, Western blot (site ACCUUUGCUGUUAAAUGCAAUAC); PMID 22267003

Weak evidence from HITS-CLIP, PMID 19536157 (1):
Stk10

Weak evidence from HITS-CLIP, PMID 21258322 (4):
- Il5ra (interleukin 5 receptor, alpha)
- Uba1y (ubiquitin-activating enzyme, Chr Y)
- Zfp300 (zinc finger protein 300)
- Zfp970 (zinc finger protein 970)

Weak evidence from HITS-CLIP, PMID 23142080 (7):
- Tagap (T cell activation Rho GTPase activating protein)
- Btg2 (BTG anti-proliferation factor 2)
- Chm (CHM Rab escort protein)
- Zpbp (zona pellucida binding protein)
- Cd69 (CD69 antigen)
- Gm5148 (predicted gene 5148)
- Tagap1 (T cell activation GTPase activating protein 1)

Weak evidence from HITS-CLIP, PMID 25083871 (4):
Timcc, Cpeb1, Rhbdl3, Ncam2

microRNA: mmu-miR-92a-3p
